Bacillus subtilis 168: enzymatic reactions outside pathways, EC 1.14

Source: BsubCyc

Reactions:
- 2 nitric oxide + 2 oxygen + NAD(P)H => 2 nitrate + NAD(P)+ + H+ (EC 1.14.12.17; R621-RXN)
   enzyme: flavohemoglobin, encoded by hmp (BSU13040)
- oxygen + FADH2 + 4-hydroxyphenylacetate => H+ + 3,4-dihydroxyphenylacetate + H2O + FAD (EC 1.14.14.9; RXN-8505)
   enzyme: putative 4-hydroxyphenylacetate-3-hydroxylase, encoded by yoaI (BSU18620)
- an organic molecule + a reduced [NADPH-hemoprotein reductase] + oxygen => an alcohol + an oxidized [NADPH-hemoprotein reductase] + H2O (EC 1.14.14.1; UNSPECIFIC-MONOOXYGENASE-RXN)
   enzyme: cytochrome P450, encoded by cypA (BSU26740), cypB (BSU27160)
   enzyme: putative cytochrome P450 CYP102A2, encoded by yetO (BSU07250)
